Organism: Rattus norvegicus
Source: PhosphoSitePlus kinase-substrate dataset
Notation: residue and position, then seven residues on each side, with modifiable residues in lower case

Substrates (1):
- Rps6kb1 (ribosomal protein S6 kinase B1): T412 NQVFLGFtYVAPSVL in Pkinase_C (in vivo and in vitro, human kinase)

Kinase: Nek6 (NIMA-related kinase 6)
